Oxidative phosphorylation in Zygogeomys trichopus (Michoacan pocket gopher)

Class: Energy metabolism

Member: Cytochrome c oxidase subunit 1, gene MT-CO1, UniProt Q6EGH7, EC 7.1.1.9
  4 Fe(II)-[cytochrome c] + O2 + 8 H(+)(in) => 4 Fe(III)-[cytochrome c] + 2 H2O + 4 H(+)(out) [RHEA:11436]
  Cofactors: heme, Cu cation
  Location: Mitochondrion inner membrane; Multi-pass membrane protein
  Evidence for the pathway: by similarity
